4-amino-4-deoxy-alpha-L-arabinose undecaprenyl phosphate biosynthesis in Salmonella choleraesuis (strain SC-B67)

Class: Glycolipid biosynthesis

Sub-pathway: 4-amino-4-deoxy-alpha-L-arabinose undecaprenyl phosphate from UDP-4-deoxy-4-formamido-beta-L-arabinose and undecaprenyl phosphate
Step 1 of 2: Undecaprenyl-phosphate 4-deoxy-4-formamido-L-arabinose transferase, gene arnC (SCH_2300), UniProt Q57M56, EC 2.4.2.53
  UDP-4-deoxy-4-formamido-beta-L-arabinose + di-trans,octa-cis-undecaprenyl phosphate = 4-deoxy-4-formamido-alpha-L-arabinopyranosyl di-trans,octa-cis-undecaprenyl phosphate + UDP [RHEA:27722]
  Location: Cell inner membrane; Multi-pass membrane protein
  Evidence for the pathway: by sequence model
Step 2 of 2: Probable 4-deoxy-4-formamido-L-arabinose-phosphoundecaprenol deformylase ArnD, gene arnD (SCH_2301), UniProt Q57M55, EC 3.5.1.n3
  4-deoxy-4-formamido-alpha-L-arabinopyranosyl di-trans,octa-cis-undecaprenyl phosphate + H2O = 4-amino-4-deoxy-alpha-L-arabinopyranosyl di-trans,octa-cis-undecaprenyl phosphate + formate [RHEA:27734]
  Function: Catalyzes the deformylation of 4-deoxy-4-formamido-L-arabinose-phosphoundecaprenol to 4-amino-4-deoxy-L-arabinose-phosphoundecaprenol. The modified arabinose is attached to lipid A and is required for resistance to polymyxin and cationic antimicrobial peptides.
  Evidence for the pathway: by sequence model
